Cd2ap (MGI:MGI:1330281)
Organism: Mus musculus
Type: Gene Ontology causal activity model

Annotated activities:
- Cd2ap acts causally upstream of or within regulation of actin cytoskeleton organization [PMID 21911934]
- Cd2ap acts causally upstream of or within positive regulation of protein localization to nucleus [PMID 21911934]
- Cd2ap acts causally upstream of or within negative regulation of transforming growth factor beta1 production [PMID 21911934]
- Cd2ap has protein binding; input Pkd2 [PMID 10913159]
Other statements:
- Cd2ap (located in cell cortex) [PMID 17056598]
- Cd2ap (located in cell-cell junction) [PMID 23793062]
- Cd2ap (located in cytoplasm) [PMID 10913159]
- Cd2ap (located in plasma membrane (part of podocyte)) [PMID 15924139]